Hirsutic acid C
KEGG compound C09683

Properties
Formula: C15H20O4
Exact mass: 264.1362
Mol weight: 264.32

Cross-references
CAS: 3650-17-7
PubChem: 11873
ChEBI: 5727
KNApSAcK: C00003146
NIKKAJI: J8.195G
